SLC8A1: innate immunity interactions
Curated in InnateDB. Organism: Homo sapiens.

EGR1 interacts with SLC8A1 (physical association; SLC8A1 dna). chromatin immunoprecipitation assay, prostate cancer cell line, PMID 19032775